Pathway: 3,4-dihydroxybenzoate biosynthesis
Organism: Aspergillus flavus (strain ATCC 200026 / FGSC A1120 / IAM 13836 / NRRL 3357 / JCM 12722 / SRRC 167)

Class: Aromatic compound metabolism

Sub-pathway: 3,4-dihydroxybenzoate from 3-dehydroquinate
Step 1 of 2: Catabolic 3-dehydroquinase 1, gene qutE1, UniProt B8NIM4, EC 4.2.1.10
  3-dehydroquinate = 3-dehydroshikimate + H2O [RHEA:21096]
  Function: Is involved in the catabolism of quinate. Allows the utilization of quinate as carbon source via the beta-ketoadipate pathway.
  Evidence for the pathway: by sequence model
Step 1 of 2: Catabolic 3-dehydroquinase 2, gene qutE2, UniProt B8NXI4, EC 4.2.1.10
  3-dehydroquinate = 3-dehydroshikimate + H2O [RHEA:21096]
  Function: Is involved in the catabolism of quinate. Allows the utilization of quinate as carbon source via the beta-ketoadipate pathway.
  Evidence for the pathway: by sequence model
